BioModels BIOMD0000000929: Li2016 - Model for pancreatic cancer patients receiving immunotherapy

Organism: Homo sapiens
Publication: PMID 27338302
Annotated as: DOID:1793, DOID:162, NCIT:C15438

immunotherapy offers a better prognosis for pancreatic cancer patients. As a direct extension of this work, various new therapy methods that are under exploration and clinical trials could be assessed or evaluated using the newly developed mathematical prognosis model.

Compartments: Pancreas (size 1) NCIT:C12393

Species
- Pancreatic cancer cells (C): symbol Pancreatic_cancer_cells__C; initial 1e+09; BTO:0000584
- Pancreatic stellate cells (P): symbol Pancreatic_stellate_cells__P; initial 5.6e+06; NCIT:C107531
- CD8+ T cells (T): symbol CD8__T_cells__T; initial 7e+08; EFO:0004219
- NK cells (N): symbol NK_cells__N; initial 3.528e+08; NCIT:C12536
- helper T cells (H): symbol helper_T_cells__H; initial 1.8816e+09

Reactions
1. Logistic growth of cancer cells: (nothing) => Pancreatic cancer cells (C)
   rate = Pancreas * Function_for_reaction_1(a_c, Pancreatic_cancer_cells__C, b_c)
   GO:0016049
2. Interaction between cancer cells and NK cells: Pancreatic cancer cells (C) => (nothing)
   modifier: NK cells (N) (raises the rate)
   rate = Pancreas * Function_for_reaction_2(c_c, NK_cells__N, Pancreatic_cancer_cells__C)
   GO:0002418
3. Lysis of cancer cells by CD8+ T cells: Pancreatic cancer cells (C) => (nothing)
   modifier: CD8+ T cells (T) (raises the rate)
   rate = Pancreas * Function_for_reaction_3(d_c, CD8__T_cells__T, Pancreatic_cancer_cells__C, l, s)
4. Basal growth of stellate cells: (nothing) => Pancreatic stellate cells (P)
   rate = Pancreas * Function_for_reaction_4(a_p, Pancreatic_stellate_cells__P, b_p)
   GO:0016049
5. Death of stellate cells: Pancreatic stellate cells (P) => (nothing)
   rate = Pancreas * lambda_p * Pancreatic_stellate_cells__P
   GO:0008219
6. Production of CD8+ T cells: (nothing) => CD8+ T cells (T)
   rate = Pancreas * Constant_flux__irreversible(a_t)
7. Death of CD8+ T cells: CD8+ T cells (T) => (nothing)
   rate = Pancreas * b_t * CD8__T_cells__T
   GO:0008219
8. Inactivation of CD8+ T cells by cancer cells: CD8+ T cells (T) => (nothing)
   modifier: Pancreatic cancer cells (C) (raises the rate)
   rate = Pancreas * Function_for_reaction_8(c_t, CD8__T_cells__T, Pancreatic_cancer_cells__C)
9. Self- regulation of CD8+ T cells: CD8+ T cells (T) => (nothing)
   rate = Pancreas * Function_for_reaction_9(d_t, CD8__T_cells__T)
   GO:0065007
10. Recruitment of CD8+ cells by debris from cancer cells lysed: (nothing) => CD8+ T cells (T)
   modifiers: NK cells (N) (raises the rate), Pancreatic cancer cells (C) (raises the rate)
   rate = Pancreas * Function_for_reaction_10(e_t, NK_cells__N, Pancreatic_cancer_cells__C)
   NCIT:C78343
11. Proliferation of CD8+ T cells by IL-2: (nothing) => CD8+ T cells (T)
   modifier: helper T cells (H) (raises the rate)
   rate = Pancreas * Function_for_reaction_11_16_21(helper_T_cells__H, tau1_alpha1, p_t, CD8__T_cells__T, g_t)
   NCIT:C18081
   The name of this reaction is according to the full model stated in the reference paper.
12. Proliferation of CD8+ T cells by IFN-gamma: (nothing) => CD8+ T cells (T)
   modifiers: CD8+ T cells (T), NK cells (N) (raises the rate), helper T cells (H) (raises the rate)
   rate = Pancreas * Function_for_reaction_12_17_22(f_t, alpha2_tau2, CD8__T_cells__T, beta2_tau2, NK_cells__N, gamma2_tau2, helper_T_cells__H, CD8__T_cells__T, h_t)
   NCIT:C18081
   The name of this reaction is according to the full model stated in the reference paper.
13. Production of NK cells: (nothing) => NK cells (N)
   rate = Pancreas * Constant_flux__irreversible(a_n)
14. Death of NK cells: NK cells (N) => (nothing)
   rate = Pancreas * b_n * NK_cells__N
   GO:0008219
15. Inactivation of NK cells after interaction with cancer cells: NK cells (N) => (nothing)
   modifier: Pancreatic cancer cells (C) (raises the rate)
   rate = Pancreas * Function_for_reaction_2(c_n, Pancreatic_cancer_cells__C, NK_cells__N)
16. Proliferation of NK cells by IL-2: (nothing) => NK cells (N)
   modifier: helper T cells (H) (raises the rate)
   rate = Pancreas * Function_for_reaction_11_16_21(helper_T_cells__H, tau1_alpha1, p_n, NK_cells__N, g_n)
   NCIT:C18081
   The name of this reaction is according to the full model stated in the reference paper.
17. Proliferation of NK cells by IFN-gamma: (nothing) => NK cells (N)
   modifiers: CD8+ T cells (T) (raises the rate), NK cells (N), helper T cells (H) (raises the rate)
   rate = Pancreas * Function_for_reaction_12_17_22(f_n, alpha2_tau2, CD8__T_cells__T, beta2_tau2, NK_cells__N, gamma2_tau2, helper_T_cells__H, NK_cells__N, h_n)
   NCIT:C18081
   The name of this reaction is according to the full model stated in the reference paper.
18. Production of helper T cells: (nothing) => helper T cells (H)
   rate = Pancreas * Constant_flux__irreversible(a_h)
19. Death of helper T cells: helper T cells (H) => (nothing)
   rate = Pancreas * b_h * helper_T_cells__H
   GO:0008219
20. Inactivation of helper T cells: helper T cells (H) => (nothing)
   rate = Pancreas * Function_for_reaction_20(c_h, helper_T_cells__H)
21. Proliferation of helper T cells by IL-2: (nothing) => helper T cells (H)
   modifier: helper T cells (H)
   rate = Pancreas * Function_for_reaction_11_16_21(helper_T_cells__H, tau1_alpha1, p_h, helper_T_cells__H, g_h)
   NCIT:C18081
   The name of this reaction is according to the full model stated in the reference paper.
22. Proliferation of helper T cells by IFN-gamma: (nothing) => helper T cells (H)
   modifiers: CD8+ T cells (T) (raises the rate), NK cells (N) (raises the rate), helper T cells (H)
   rate = Pancreas * Function_for_reaction_12_17_22(f_h, alpha2_tau2, CD8__T_cells__T, beta2_tau2, NK_cells__N, gamma2_tau2, helper_T_cells__H, helper_T_cells__H, h_h)
   NCIT:C18081
   The name of this reaction is according to the full model stated in the reference paper.
23. Stellate cells promotes cancer growth through cytokines: (nothing) => Pancreatic cancer cells (C)
   modifier: Pancreatic stellate cells (P) (raises the rate)
   rate = Pancreas * Function_for_reaction_23(mu_c, Pancreatic_stellate_cells__P, Pancreatic_cancer_cells__C, b_c)
   GO:0016049
24. TGF-beta  induced growth of stellate cells: (nothing) => Pancreatic stellate cells (P)
   modifier: Pancreatic cancer cells (C) (raises the rate)
   rate = Pancreas * Function_for_reaction_24(f_p, Pancreatic_cancer_cells__C, mu_p, Pancreatic_stellate_cells__P, b_p)
   GO:0016049
   The name of this reaction is according to the full model stated in the reference paper.

Rules and equations
- mu_c = 0.1 * a_c * b_p
- l = 2 / 3
- a_p = 0.1 * a_c

Functions
- Function_for_reaction_8(c_t, T, C) = c_t * T * C
- Function_for_reaction_3(d_c, T, C, l, s) = d_c * (T / C)^l / (s + (T / C)^l) * C
- Function_for_reaction_4(a_p, P, b_p) = a_p * P * (1 - b_p * P)
- Function_for_reaction_9(d_t, T) = d_t * T^2
- Constant_flux__irreversible(v) = v
- Function_for_reaction_1(a_c, C, b_c) = a_c * C * (1 - b_c * C)
- Function_for_reaction_2(c_c, N, C) = c_c * N * C
- Function_for_reaction_10(e_t, N, C) = e_t * N * C
- Function_for_reaction_11_16_21(H, tau1_alpha1, p, prod, g) = p * H * prod / (g * tau1_alpha1 + H)
- Function_for_reaction_12_17_22(f, alpha2_tau2, T, beta2_tau2, N, gamma2_tau2, H, prod, h) = f * (alpha2_tau2 * T + beta2_tau2 * N + gamma2_tau2 * H) * prod / (h + alpha2_tau2 * T + beta2_tau2 * N + gamma2_tau2 * H)
- Function_for_reaction_20(c_h, H) = c_h * H^2
- Function_for_reaction_23(mu_c, P, C, b_C) = mu_c * P * C * (1 - b_C * C)
- Function_for_reaction_24(f_p, C, mu_p, P, b_p) = f_p * C / (mu_p + C) * P * (1 - b_p * P)

Parameters
a_c = 0.0195; b_c = 1.02e-11; c_c = 1.5e-11; d_c = 0.005; s = 0.3; b_p = 1.7857e-09; f_p = 0.125; mu_p = 5.6e+07; lambda_p = 0.015; a_t = 3500; b_t = 0.02; c_t = 3.42e-12
d_t = 3e-10; e_t = 5e-12; p_t = 0.125; g_t = 0.3; f_t = 0.125; h_t = 0.3; a_n = 130000; b_n = 0.015; c_n = 1e-13; p_n = 0.125; g_n = 0.3; f_n = 0.125
h_n = 0.3; a_h = 9600; b_h = 0.0012; c_h = 5e-11; p_h = 0.125; g_h = 0.3; f_h = 0.125; h_h = 0.3; tau1_alpha1 = 2.2483e+11; alpha2_tau2 = 4.4691e-13; beta2_tau2 = 4.4691e-13; gamma2_tau2 = 4.4691e-13